(1Z,2S)-2-methylbutanal oxime = (2S)-2-methylbutanenitrile + H2O
Rhea reaction RHEA:28614

Left side:
- (1Z,2S)-2-methylbutanal oxime: CHEBI:134629; formula C5H11NO, charge 0; SMILES CC[C@H](C)/C=N\O
Right side:
- (2S)-2-methylbutanenitrile: CHEBI:134630; formula C5H9N, charge 0; SMILES CC[C@H](C)C#N
- H2O [water]: CHEBI:15377; formula H2O, charge 0; SMILES O
Reaction SMILES (left to right): [H]/C(=N/O)[C@@H](C)CC>>CC[C@H](C)C#N.[H]O[H]
Status: approved, chemically balanced.
Comment: RHEA:28614 part of RHEA:28422
Specific form of: an aliphatic aldoxime = a nitrile + H2O (RHEA:11316)

Literature: PMID:21045121
